# UCHL3
Organism: Homo sapiens
Modification: deubiquitination
Protein name: Ubiquitin carboxyl-terminal hydrolase isozyme L3

Substrates and sites (the sources may list a subunit or partner of the modifying enzyme):
- RAD51: Lys57 [SIGNOR; PMID 27941124]; Lys58 [SIGNOR; PMID 27941124]; Lys64 [SIGNOR; PMID 27941124]